SO0072 regulon
Shewanella sp MR-7, RegPrecise 3

Biological process: Hypothetical ABC transporter
Regulator family: GntR/Others
Regulator locus tag: Shewmr7_0073
Regulog: SO0072 - Shewanellaceae
Regulator type: Transcription factor
Regulation mode: repressor
Size: 7 genes in 2 operons
Method: comparative genomics reconstruction; positions are relative to the first gene's start codon

Regulated operons:
Operon SO0072-SO0073-SO0074
  Site: TGTATCAATGTATTAATACA at -34 (score 7.1)
  SO0072 (Shewmr7_0073): Transcriptional regulator, GntR family, YtrA subfamily
  SO0073 (Shewmr7_0074): ABC transporter, ATP-binding protein
  SO0074 (Shewmr7_0075): ABC transporter permease protein
Operon PF00561-COG4555-COG1668-SO0068
  Site: TGTATTAATACATTGATACA at -78 (score 7.1)
  PF00561 (Shewmr7_0072): Hydrolase, alpha/beta hydrolase fold family
  COG4555 (Shewmr7_0071): Putative ABC-type Na+ transport system, ATPase component
  COG1668 (Shewmr7_0070): Predicted ABC-type Na+ efflux pump, permease component
  SO0068 (Shewmr7_0069): hypothetical protein
